dTDP-D-forosamine biosynthesis
KEGG module M00802
Class: Pathway modules > Biosynthesis of terpenoids and polyketides > Polyketide sugar unit biosynthesis

## Reaction steps
Step 1: dTDP-4-oxo-6-deoxy-D-glucose => dTDP-3,4-dioxo-2,6-dideoxy-D-glucose. dTDP-4-oxo-6-deoxy-D-glucose <=> dTDP-3,4-dioxo-2,6-dideoxy-D-glucose + H2O (R05518, EC 4.2.1.159); catalysed by dTDP-4-dehydro-6-deoxy-alpha-D-glucopyranose 2,3-dehydratase (evaA, eryBVI, K16435).
Step 2: dTDP-3,4-dioxo-2,6-dideoxy-D-glucose => dTDP-4-oxo-2,6-dideoxy-D-glucose. dTDP-3,4-dioxo-2,6-dideoxy-D-glucose + NADPH + H+ <=> dTDP-4-oxo-2,6-dideoxy-D-glucose + NADP+ (R05526, EC 1.1.1.384); catalysed by dTDP-3,4-didehydro-2,6-dideoxy-alpha-D-glucose 3-reductase (spnN, oleW, K13327).
Step 3: dTDP-4-oxo-2,6-dideoxy-D-glucose => dTDP-4-oxo-2,3,6-trideoxy-D-glucose. dTDP-4-oxo-2,6-dideoxy-D-glucose + Reduced ferredoxin + H+ <=> dTDP-4-oxo-2,3,6-trideoxy-D-glucose + H2O + Oxidized ferredoxin (R08930, EC 4.2.1.164); catalysed by dTDP-4-dehydro-2,6-dideoxy-D-glucose 3-dehydratase (spnQ, K13328).
Step 4: dTDP-4-oxo-2,3,6-trideoxy-D-glucose => dTDP-4-amino-2,3,4,6-tetradeoxy-D-glucose. dTDP-4-oxo-2,3,6-trideoxy-D-glucose + L-Glutamate <=> dTDP-4-amino-2,3,4,6-tetradeoxy-D-glucose + 2-Oxoglutarate (R08931, EC 2.6.1.110); catalysed by dTDP-4-dehydro-2,3,6-trideoxy-D-glucose 4-aminotransferase (spnR, K13329).
Step 5: dTDP-4-amino-2,3,4,6-tetradeoxy-D-glucose => dTDP-D-forosamine. dTDP-4-amino-2,3,4,6-tetradeoxy-D-glucose + 2 S-Adenosyl-L-methionine <=> dTDP-D-forosamine + 2 S-Adenosyl-L-homocysteine (R08932, EC 2.1.1.324); catalysed by dTDP-4-amino-2,3,4,6-tetradeoxy-D-glucose N,N-dimethyltransferase (spnS, K13330).

## Required orthologs, block by block
Step 1: dTDP-4-dehydro-6-deoxy-alpha-D-glucopyranose 2,3-dehydratase (evaA, eryBVI, K16435)
Step 2: dTDP-3,4-didehydro-2,6-dideoxy-alpha-D-glucose 3-reductase (spnN, oleW, K13327)
Step 3: dTDP-4-dehydro-2,6-dideoxy-D-glucose 3-dehydratase (spnQ, K13328)
Step 4: dTDP-4-dehydro-2,3,6-trideoxy-D-glucose 4-aminotransferase (spnR, K13329)
Step 5: dTDP-4-amino-2,3,4,6-tetradeoxy-D-glucose N,N-dimethyltransferase (spnS, K13330)

## Logical definition
K16435 K13327 K13328 K13329 K13330

## Organisms with the complete set
* 3 genomes: Bacteria 3
* Including Streptomyces anulatus, Streptomyces californicus, Crossiella sp. CA-258035

## Pathways
* Polyketide sugar unit biosynthesis (map00523)
* Metabolic pathways (map01100)
* Biosynthesis of secondary metabolites (map01110)
* Biosynthesis of nucleotide sugars (map01250)

## Reaction modules
* RM035  Transamination and N,N-dimethylation in polyketide biosynthesis
* RM038  Deoxygenation (dehydration and reduction) in deoxysugar biosynthesis

## References
* Waldron C et al. Cloning and analysis of the spinosad biosynthetic gene cluster of Saccharopolyspora spinosa. Chem Biol 8:487-99 (2001) doi:10.1016/S1074-5521(01)00029-1
